# DGUOK
Type: protein
Organism: Homo sapiens
Identifier: Q16854
Protein name: Deoxyguanosine kinase, mitochondrial

Targets:
1. DGUOK up-regulates the quantity of 2'-deoxyadenosine 5'-monophosphate(2-) (small molecule) by chemical modification. PMID 17073823
2. DGUOK up-regulates the quantity of 2'-deoxyguanosine 5'-monophosphate(2-) (small molecule) by chemical modification. PMID 17073823
3. DGUOK up-regulates the quantity of 2'-deoxyinosine 5'-phosphate(2-) (small molecule) by chemical modification. PMID 17073823
4. DGUOK up-regulates the quantity of ADP(3-) (small molecule) by chemical modification. PMID 17073823
5. DGUOK down-regulates the quantity of 2'-deoxyadenosine (small molecule) by chemical modification. PMID 17073823
6. DGUOK down-regulates the quantity of 2'-deoxyguanosine (small molecule) by chemical modification. PMID 17073823
7. DGUOK down-regulates the quantity of 2'-deoxyinosine (small molecule) by chemical modification. PMID 17073823
8. DGUOK down-regulates the quantity of ATP(4-) (small molecule) by chemical modification. PMID 17073823